MIBiG BGC0002076: 4,5-didehydroacaterin, acaterin

Organism: Pseudomonas jessenii (NCBI taxon 77298)
Biosynthetic class: other
Locus: VDDB01000004.1, positions 161640-164820. Evidence linking the locus to the compound: Knock-out studies; Heterologous expression; Gene expression correlated with compound production
Annotation: completeness complete, quality questionable.

Compounds
4,5-didehydroacaterin: C13H20O3, 224.1412 Da; SMILES C=C1C=C([C@H](O)CCCCCCC)C(=O)O1; structure evidence: NMR; database ids npatlas:NPA028503
acaterin: C13H22O3, 226.1569 Da; SMILES CCCCCCC[C@H](C1=C[C@H](OC1=O)C)O; structure evidence: NMR; Total synthesis; database ids npatlas:NPA010624

Genes, in cluster order
FHG55_04555 (TNB99240.1; 414 aa, + strand): A-factor biosynthesis protein. predicted role: biosynthetic; domains AfsA
FHG55_04560 (TNB99241.1; 382 aa, + strand): NADH:flavin oxidoreductase. predicted role: biosynthetic, additional
FHG55_04565 (TNB99242.1; 256 aa, + strand): SDR family oxidoreductase. predicted role: biosynthetic, additional; domain order PKS_KR

References: doi:10.7164/antibiotics.45.1216, doi:10.1080/10575639708043758, doi:10.1016/S0040-4039(98)01283-0, doi:10.1016/S0040-4039(99)00681-4, doi:10.1021/jo015614g, doi:10.1016/j.bmc.2006.05.039, doi:10.1002/anie.201914154